Reaction: iodide (MNXM1371248) + NADP(+) (MNXM5) + L-tyrosine (MNXM76) = 3-iodo-L-tyrosine (MNXM163676) + NADPH (MNXM738702)
Mass and charge balanced.
Compounds:
- iodide (MNXM1371248; chebi:16382), I, charge -1, SMILES [I-]
- NADP(+) (MNXM5; chebi:58349), C21H25N7O17P3, charge -3, SMILES NC(=O)C1=CC=C[N+]([C@@H]2O[C@H](COP(=O)([O-])OP(=O)([O-])OC[C@H]3O[C@@H](N4C=NC5=C4N=CN=C5N)[C@H](OP(=O)([O-])[O-])[C@@H]3O)[C@@H](O)[C@H]2O)=C1
- L-tyrosine (MNXM76; chebi:58315), C9H11NO3, charge 0, SMILES [NH3+][C@@H](CC1=CC=C(O)C=C1)C(=O)[O-]
- 3-iodo-L-tyrosine (MNXM163676; chebi:59898), C9H10INO3, charge 0, SMILES [NH3+][C@@H](CC1=CC=C(O)C(I)=C1)C(=O)[O-]
- NADPH (MNXM738702; chebi:57783), C21H26N7O17P3, charge -4, SMILES NC(=O)C1=CN([C@@H]2O[C@H](COP(=O)([O-])OP(=O)([O-])OC[C@H]3O[C@@H](N4C=NC5=C4N=CN=C5N)[C@H](OP(=O)([O-])[O-])[C@@H]3O)[C@@H](O)[C@H]2O)C=CC1

The same reaction in each source database:
- KEGG: L-Tyrosine + NADP+ + Iodide <=> 3-Iodo-L-tyrosine + NADPH
- MetaCyc: L-tyrosine + NADP+ + iodide <= 3-iodo-L-tyrosine + NADPH
- Rhea: iodide + L-tyrosine + NADP(+) = 3-iodo-L-tyrosine + NADPH
- ModelSEED: NADP + L-Tyrosine + I- = NADPH + 3-Iodo-L-tyrosine

Names: L-tyrosine,iodide:NADP+ oxidoreductase (iodinating); 3-iodo-L-tyrosine deiodinase; DEHAL1; NADP+:L-tyrosine oxidoreductase (iodinating); iodotyrosine dehalogenase 1; R09521; iodotyrosine deiodinase
EC numbers: 1.21.1.1 (iodotyrosine deiodinase); 1.22.1.1 (Transferred entry: 1.21.1.1)
Source identifiers: KEGG R09521, MetaCyc RXN-11330, Rhea 27453, ModelSEED rxn16362
MetaNetX MNXR112940
